Glycerophospholipid biosynthetic pathway (part 1 of 2)
Organism: Homo sapiens. WikiPathways WP2533.
Classified as: glycerophospholipid metabolic pathway; phosphoinositide metabolic pathway; phosphatidylcholine metabolic pathway

Glycerophospholipids or phosphoglycerides, in which the hydrophobic regions are composed of two fatty acids joined to glycerol; and sphingolipids, in which a single fatty acid is joined to a fatty amine, sphingosine, are glycerol-based phospholipids and the main component of biological membranes. The hydrophilic moieties in these amphipathic compounds may be as a simple as a single -OH at one end of the sterol ring system, or they may be more complex. Glycerophospholipds, as well as sphingolipids, contained polar or charged alcohols at their polar ends; some also contain phosphate groups.

In glycerophospholipids, two fatty acids are ester-linked to glycerol at C-1 and C-2, and a highly polar or charged (and therefore hydrophilic) head group is attached to C-3 through a phosphodiester bond. All glycerophospholipds are derivatives of phosphatidic acid and are named for their polar head groups (e.g., phosphatidylethanolamine and phosphatidylcholine). All have a negative charge on the phosphate group at pH 7.0. The head-goup alcohol may also contribute one or more charges at pH near 7.0. The fatty acids in glycerophospholipds can be any of a wide variety. They are different in different species, in different tissues of the same species, and in different types of glycerophospholipids in the same cell or tissue. In general, glycerophospholipids contain a saturated fatty acid at C-1 and an unsaturated fatty acid at C-2, and, in general terms, the fatty acyl groups are generally 16 or 18 carbons long.

Eukaryotic membranes contain significant amounts of two other types of glycerophospholipids: Plasmalogens and Alkylacylglycerophospholipids. Plasmalogens contain a hydrocarbon chain linked to glycerol C-1 via vinyl ether linkage whereas alkylacylglycerophospholipids the alkyl substituent at glycerol C-1 is attached via an ether linkage. About 20% of mammalian glycerophospholipids are plasmalogens, this percentage varies both from species to species and from tissue to tissue within a given organism. While plasmalogens comprise only about 0.8% of the phospholipids in human liver, they account for around 23% of those in human nervous tissue. The alkylacylglycerophospholipids are less abundant than the plasmalogens, e.g., about 59% of ethanolamine glycerophospholipids of human heart are plasmalogens, whereas only 3.6% are alkylacylglycerophospholipids. However, in bovine erythrocytes, 75% of the ethanolamine glycerophospholipids are of alkylacyl type.

Interactions:
- Shark liver oil leads to 1-Alkyl-sn-glycerol (dashed line)
- 1-Alkyl-sn-glycerol + ATP is converted to 1-Alkyl-sn-glycerol 3-phosphate + ADP (catalysed by Alkylglycerol kinase EC 2.7.1.93)
- 1-Alkyl-sn-glycerol 3-phosphate + Acyl-CoA is converted to 1-alkyl-2-acyl-sn-glycerol 3-phosphate (Plasmanic acid) + CoA-SH (catalysed by Acyl-CoA: EC 2.3.1.-)
- 1-Alkyl-sn-glycerol 3-phosphate + Acetyl-CoA is converted to 1-Alkyl-2-acetyl-sn-glycerol 3-phosphate + CoA-SH (catalysed by Alkylglycerophosphate 2-O-acetyltransferase EC 2.3.1.105)
- 1-alkyl-2-acyl-sn-glycerol 3-phosphate (Plasmanic acid) is converted to 1-alkyl-2-acyl-sn-glycerol + Pi (catalysed by 1-alkyl-2-acyl-sn-glycero-3-phosphate phosphatase (Phosphatidate phosphatase) EC 3.1.3.4 (LPIN2))
- 1-alkyl-2-acyl-sn-glycerol + Cytidine diphosphate ethanolamine (CDP-ethanolamine) is converted to 1-alkyl-2-acyl-sn-glycero- 3-phosphoethanolamine + CMP (catalysed by CDP-ethanolamine: (Ethanolaminephosphotransferase) EC 2.7.8.1 (LPIN2))
- 1-alkyl-2-acyl-sn-glycerol + CDP-choline is converted to 1-alkyl-2-acyl-sn-glycero-3-phosphocholine (Plasmanylcholine) + CMP (catalysed by CDP-choline:1-alkyl-2-acyl-sn-glycerophosphocholine transferase (Diacylglycerol cholinephosphotransferase) EC 2.7.8.2 (CEPT1))
- 1-alkyl-2-acyl-sn-glycero- 3-phosphoethanolamine + O₂ + NADH + H+ is converted to 1-alkenyl-2-acylglycero- phosphoethanolamine + 2 H₂O (catalysed by Cytochrome b, (Plasmanylethanolamine desaturase) EC 1.14.99.19)
- 1-alkenyl-2-acylglycero- phosphoethanolamine + CMP is converted to 1-alkyl-2-acyl-sn-glycerol + CDP-ethanolamine (catalysed by Ethanolamine- phosphotransferase EC 2.7.8.1 (CEPT1))
- 1-alkenyl-2-acylglycero- phosphoethanolamine is converted to 1-alkyl-2-acyl-sn-glycerol + Ethanolamine phosphate + H₂O (catalysed by Phospholipase C EC 3.1.4.3)
- 1-alkenyl-2-acylglycero- phosphoethanolamine + S-Adenosylmethionine (AdoMet) is converted to 1-Alkenyl-2-acyl- glycerophosphocholine + S-Adenosylhomocysteine (AdoHcy) (catalysed by N-Methyltransferase EC 2.1.1.-)
- 1-alkenyl-2-acylglycero- phosphoethanolamine + Choline is converted to 1-Alkenyl-2-acyl- glycerophosphocholine + Ethanolamine (catalysed by Nitrogen group transferasa EC 2.6.-.-)
- 1-alkyl-2-acyl-sn-glycero-3-phosphocholine (Plasmanylcholine) is converted to 1-alkyl-sn-glycero-3-phosphocholine (Lyso PAF) + Acyl group (catalysed by Phospholipase A2 EC 3.1.1.4 (PLA2G2A))
- 1-alkyl-sn-glycero-3-phosphocholine (Lyso PAF) + Acetyl-CoA is converted to 1-alkyl-2-acetyl-sn-glycero-3-phosphocholine (Platelet Activating Factor, PAF) + CoA-SH (catalysed by 1-Alkylglycerophosphocholine O-acetyltransferase EC 2.3.1.67 (PLA2G2A))
- 1-Alkyl-2-acetyl-sn-glycerol 3-phosphate + H₂O is converted to 1-Alkyl-2-acetyl-sn-glycerol + Pi (catalysed by Alkylacetylglycerophosphatase EC 3.1.3.59)
- 1-Alkyl-2-acetyl-sn-glycerol + CDP-choline is converted to 1-alkyl-2-acetyl-sn-glycero-3-phosphocholine (Platelet Activating Factor, PAF) + CMP (catalysed by Diacylglycerol cholinephosphotransferase (Cholinephosphotransferase 1) EC 2.7.8.2 (CPT1))
- [Glycolysis] leads to Dihydroxyacetone phosphate (dashed line)
- [Glycolysis] leads to Glycerol (dashed line)
- [Glycolysis] leads to D-Glucose-6-P (dashed line)
- Dihydroxyacetone phosphate + Fatty acyl-CoA leads to 1-Acyl dihydroxyacetone phosphate (Acyl-DHAP) + Coenzyme A (CoA-SH) (catalysed by Dihydroxyacetone phosphate acyltransferase EC 2.3.1.42 (GNPAT))
- Dihydroxyacetone phosphate + NADH + H+ is converted to sn-glycerol-3-phosphate (glycerol-3-P) + NAD+ (Coenzyme I) (catalysed by Glycerol-3-phosphate dehydrogenase (NAD+) EC 1.1.1.8 (GPD1))
- 1-Acyl dihydroxyacetone phosphate (Acyl-DHAP) leads to 1-Alkyldihydroxyacetone phosphate (Octanoyl DHAP) (catalysed by Alkyldihydroxyacetonephosphate synthase (Alkyl-DHAP synthase) EC 2.5.1.26 (AGPS))
- 1-Alkyldihydroxyacetone phosphate (Octanoyl DHAP) + NADPH + H+ is converted to 1-Alkyl-sn-glycerol 3-phosphate + NADP (Coenzyme II) (catalysed by Acylglycerone-phosphate reductase EC 1.1.1.101 (AYR1))
- sn-glycerol-3-phosphate (glycerol-3-P) + Acyl coenzyme A (Acyl-CoA) is converted to 1-acyl-sn-glycero-3-phosphate (Lysophosphatidic acid; LPA) + Coenzyme A (CoA-SH) (catalysed by (GPAT3, GPAT4, Glycerol-3-phosphate 1-O-acyltransferase EC 2.3.1.15), (GPAT1 (GPAM), Glycerol-3-phosphate 1-O-acyltransferase EC 2.3.1.15, mitochondrial, GPAT2); Rhea 15326)
- 1-acyl-sn-glycero-3-phosphate (Lysophosphatidic acid; LPA) + Acyl-CoA is converted to 1,2-diacyl-sn-glycero-3-phosphate (Phosphatidic acid; PA) + CoA-SH (catalysed by 2-acylglycerol-3-phosphate O-acyltransferase EC 2.3.1.52)
- 1,2-diacyl-sn-glycero-3-phosphate (Phosphatidic acid; PA) + Cytidine triphosphate (CTP) is converted to 1,2-diacyl-sn-glycero-3-cytidine-5'-diphosphate (CDP-DAG, CMP-PA) + PPi (catalysed by Phosphatidate cytidylyltransferase EC 2.7.7.41 (CDS2))
- 1,2-diacyl-sn-glycero-3-phosphate (Phosphatidic acid; PA) is converted to 1,2-diacyl-sn-glycerol (1,2-diacylglycerol; 1,2-DAG) + Pi (catalysed by Phosphatidate phosphatase EC 3.1.3.4 (LPIN1))
- 1,2-diacyl-sn-glycero-3-cytidine-5'-diphosphate (CDP-DAG, CMP-PA) + Inositol is converted to 1,2-diacyl-sn-glycero-3-phospho-(1'-myo-inositol) (PI) + Cytidine monophosphate (CMP) (catalysed by CDP-diacylglyreol-inositol 3-phosphatidyltransferase EC 2.7.8.11 (CDIPT))
- 1,2-diacyl-sn-glycero-3-cytidine-5'-diphosphate (CDP-DAG, CMP-PA) + Glycerol-3-P is converted to 1,2-diacyl-sn-glycero-3-phospho-(1'-sn-glycero-phosphate) (PGP) + CMP (catalysed by CDP-diacylglycerol-glycerol-3-phosphate 3-phosphatidyltransferase EC 2.7.8.5 (PGS1))
- 1,2-diacyl-sn-glycero-3-phospho-(1'-myo-inositol) (PI) + ATP is converted to Phosphatidylinositol-4-phosphate (PIP) + ADP (catalysed by 1-phosphatidylinositol 4-kinase EC 2.7.1.67 (PI4K2A))
- Phosphatidylinositol-4-phosphate (PIP) + ATP is converted to Phosphatidylinositol-4,5-bisphosphate [PIP2(4',5')] + ADP (catalysed by 1-phosphatidylinositol 4-phosphate 5-kinase EC 2.7.1.68 (PIP5K1A))
- Phosphatidylinositol-4,5-bisphosphate [PIP2(4',5')] + ATP is converted to Phosphatidylinositol3,4,5-triphosphate [PIP3(3',4',5')] + ADP (catalysed by (IPMK, Phosphatidylinositol-4,5-bisphosphate 3-kinase EC 2.7.1.153, PK3CG (PIK3CG), PK3CA (PIK3CA), PK3CB (PIK3CB), PK3CD (PIK3CD)); Rhea 21293)
- 1,2-diacyl-sn-glycero-3-phospho-(1'-sn-glycero-phosphate) (PGP) is converted to 1,2-diacyl-sn-glycero-3-phospho-(1'-sn-glycerol) (PG) (catalysed by Phosphatidylglycerophosphatase EC 3.1.3.27 (PTPMT1))
- 1,2-diacyl-sn-glycero-3-phospho-(1'-sn-glycerol) (PG) is converted to Cardiolipin (DPG, CL) (catalysed by Cardiolipin synthase EC 2.7.8.- (CRLS1))
- 1,2-diacyl-sn-glycerol (1,2-diacylglycerol; 1,2-DAG) is converted to triacyl-sn-glycerol (Triacylglycerol; TAG) (catalysed by Diacylglycerol O-acyltransferase EC 2.3.1.20 (MOGAT3))
- Glycerol + ATP is converted to sn-glycerol-3-phosphate (glycerol-3-P) + ADP (catalysed by Glycerol kinase EC 2.7.1.30 (GK))
- D-Glucose-6-P is converted to 1D-myo-Inositol-1-P
- 1D-myo-Inositol-1-P is converted to Inositol
- [Fatty acid Metabolism] leads to Acyl coenzyme A (Acyl-CoA) (dashed line)
- [Pyrimidine Metabolism] leads to Cytidine triphosphate (CTP) (dashed line)
- Acyl coenzyme A (Acyl-CoA) is converted to Coenzyme A (CoA-SH)
- [Glycolysis] leads to Glycerol-3-P (dashed line)
- H₂O is converted to Pi
- [Glycolysis] leads to Serine (dashed line)
- CDP-DAG is converted to CMP
- Phosphorylethanolamine + CTP is converted to Cytidine diphosphate ethanolamine (CDP-ethanolamine) + PPi (catalysed by Ethanolamine-phosphate cytidylyltransferase EC 2.7.7.14 (PCYT2))
- Cytidine diphosphate ethanolamine (CDP-ethanolamine) + 1,2-diacyl-sn-glycerol (1,2-diacylglycerol; 1,2-DAG) is converted to 1,2-diacyl-sn-glycero-3-phosphoethanolamine (PE) + CMP (catalysed by Ethanolaminephosphotransferase EC 2.7.8.1 (CEPT1))
- 1,2-diacyl-sn-glycero-3-phosphoethanolamine (PE) leads to Ethanolamine (dashed line)
- 1,2-diacyl-sn-glycero-3-phosphoethanolamine (PE) + 3 (S-adenosyl-methionine) is converted to 1,2-diacyl-sn-glycero-3-phosphocholine (PC, Lecithin) + 3 (S-adenosylhomocysteine) (catalysed by Phosphatidylethanolamine N-methyltransferase EC 2.1.1.17 (PEMT))
- 1,2-diacyl-sn-glycero-3-phosphoethanolamine (PE) + Serine is converted to 1,2-diacyl-sn-glycero-3-phosphoserine (PS) + Ethanolamine + Biosynthesis pathways + Degradation pathways (catalysed by L-serine-phosphatidylethanolamine phosphatidyltransferase EC 2.7.8.29 (PTDSS1))
- Ethanolamine + ATP is converted to Phosphorylethanolamine + ADP (catalysed by Ethanolamine kinase EC 2.7.1.82 (CHKB))
- 1,2-diacyl-sn-glycero-3-phosphocholine (PC, Lecithin) leads to Choline (dashed line)
- Choline + Adenosine triphosphate (ATP) is converted to Phosphocholine (Choline-P) + Adenosine diphosphate (ADP) (catalysed by Choline kinase EC 2.7.1.32 (CHKB))
- Phosphocholine (Choline-P) + CTP is converted to CDP-choline + PPi (catalysed by Choline-phosphate cytidylyltransferase EC 2.7.7.15 (CHKB))
- CDP-choline + 1,2-diacyl-sn-glycerol (1,2-diacylglycerol; 1,2-DAG) is converted to 1,2-diacyl-sn-glycero-3-phosphocholine (PC, Lecithin) + CMP (catalysed by Diacylglycerol cholinephosphotransferase EC 2.7.8.2 (CHPT1))

Genes and proteins (32): GPAM, IPMK, AYR1, LPIN2, CEPT1, CPT1, PLA2G2A, GPD1, GK, LPIN1, CDS2, CHKB, CHPT1, PEMT, AGPS, GNPAT, PGS1, PTPMT1, CRLS1, CDIPT, PI4K2A, PIP5K1A, MOGAT3, PCYT2, PTDSS1, GPAT2, GPAT3, GPAT4, PIK3CG, PIK3CA, PIK3CB, PIK3CD

Metabolites: Shark liver oil (Wikidata Q4380845), 1-Alkenyl-2-acyl- glycerophosphocholine (CHEBI:17810), 1-alkyl-2-acyl-sn-glycero- 3-phosphoethanolamine (CHEBI:36712), 1-Alkyl-sn-glycerol 3-phosphate (CHEBI:17106), 1-alkyl-2-acyl-sn-glycero-3-phosphocholine (Plasmanylcholine) (CHEBI:36702), 1-alkyl-2-acyl-sn-glycerol 3-phosphate (Plasmanic acid) (CHEBI:37296), 1-alkenyl-2-acylglycero- phosphoethanolamine (CHEBI:17476), 1-alkyl-2-acyl-sn-glycerol (PubChem-compound 17756737), NADPH + H+ (PubChem-compound 5884), NADP (Coenzyme II) (PubChem-compound 5886), Acyl-CoA (CHEBI:17984), CoA-SH (PubChem-compound 6816), Pi (PubChem-substance 1061), Cytidine diphosphate ethanolamine (CDP-ethanolamine) (PubChem-compound 123727), CMP (PubChem-compound 6131), O₂ + NADH + H+, 2 H₂O (ChEBI 16240), CDP-choline (CHEBI:49086), Choline (PubChem-compound 305), Ethanolamine (PubChem-compound 700), 1-Alkyl-2-acetyl-sn-glycerol 3-phosphate (CHEBI:17555), H₂O (ChEBI 15377), Acetyl-CoA (PubChem-compound 444493), 1-Alkyl-2-acetyl-sn-glycerol (CHEBI:16291), 1-alkyl-2-acetyl-sn-glycero-3-phosphocholine (Platelet Activating Factor, PAF) (CHEBI:36707), S-Adenosylmethionine (AdoMet) (PubChem-compound 34756), S-Adenosylhomocysteine (AdoHcy) (PubChem-compound 439155), Ethanolamine phosphate (PubChem-compound 1015), CDP-ethanolamine (PubChem-compound 123727), 1-alkyl-sn-glycero-3-phosphocholine (Lyso PAF) (CHEBI:36702), Acyl group, 1-Alkyl-sn-glycerol (CHEBI:15850), ATP (PubChem-compound 5957), ADP (PubChem-compound 6022), triacyl-sn-glycerol (Triacylglycerol; TAG) (LIPID MAPS LMGL03010000), Adenosine triphosphate (ATP) (PubChem-compound 5957), sn-glycerol-3-phosphate (glycerol-3-P) (PubChem-compound 7048686), 1,2-diacyl-sn-glycero-3-phosphate (Phosphatidic acid; PA) (LIPID MAPS LMGP10010000), PPi (ChEBI 45212), NAD+ (Coenzyme I) (PubChem-compound 5892), Fatty acyl-CoA (LIPID MAPS LMFA07050000), Dihydroxyacetone phosphate (PubChem-compound 668), 1,2-diacyl-sn-glycerol (1,2-diacylglycerol; 1,2-DAG) (LIPID MAPS LMGL02010000), Glycerol (PubChem-compound 753), NADH + H+ (PubChem-compound 439153), Phosphocholine (Choline-P) (PubChem-compound 1014), 1,2-diacyl-sn-glycero-3-phosphocholine (PC, Lecithin) (LIPID MAPS LMGP01010000), 1-acyl-sn-glycero-3-phosphate (Lysophosphatidic acid; LPA) (LIPID MAPS LMGP10050000), Adenosine diphosphate (ADP) (PubChem-compound 6022), CTP (PubChem-compound 6176), Pi, Acyl coenzyme A (Acyl-CoA) (CHEBI:17984), Coenzyme A (CoA-SH) (PubChem-compound 6816), Cytidine triphosphate (CTP) (PubChem-compound 6176), PPi, 3 (S-adenosylhomocysteine) (PubChem-compound 439155), 1-Alkyldihydroxyacetone phosphate (Octanoyl DHAP) (PubChem-compound 53481029), 1-Acyl dihydroxyacetone phosphate (Acyl-DHAP) (HMDB0011750), 1,2-diacyl-sn-glycero-3-phospho-(1'-sn-glycerol) (PG) (LIPID MAPS LMGP04010000), Cardiolipin (DPG, CL) (CHEBI:28494), Inositol (PubChem-compound 892), Phosphatidylinositol3,4,5-triphosphate [PIP3(3',4',5')] (LIPID MAPS LMGP09010001),
1,2-diacyl-sn-glycero-3-phospho-(1'-myo-inositol) (PI) (LIPID MAPS LMGP06010000), Cytidine monophosphate (CMP) (PubChem-compound 6131), 1,2-diacyl-sn-glycero-3-phospho-(1'-sn-glycero-phosphate) (PGP), 1,2-diacyl-sn-glycero-3-cytidine-5'-diphosphate (CDP-DAG, CMP-PA) (LIPID MAPS LMGP13010000), 1D-myo-Inositol-1-P (PubChem-compound 5288642), Phosphatidylinositol-4,5-bisphosphate [PIP2(4',5')] (CHEBI:18348), D-Glucose-6-P (HMDB0003498), Phosphatidylinositol-4-phosphate (PIP) (CHEBI:58178), Glycerol-3-P (PubChem-compound 7048686), H₂O, CDP-DAG (LIPID MAPS LMGP13010000), 1,2-diacyl-sn-glycero-3-phosphoserine (PS) (LIPID MAPS LMGP03010000), Phosphorylethanolamine (PubChem-compound 1015), 1,2-diacyl-sn-glycero-3-phosphoethanolamine (PE) (LIPID MAPS LMGP02010000), 3 (S-adenosyl-methionine) (PubChem-compound 34756), Serine (PubChem-compound 5951)

Linked pathways: Pyrimidine Metabolism; Fatty acid Metabolism; Glycolysis
Diagram labels: R'-COOH; R-CH2-CH2-OH (Long chain fatty alcohol); Pathway origin
Notes on components:
- 1-Alkenyl-2-acyl- glycerophosphocholine: (Plasmenylcholine)
- 1-alkyl-2-acyl-sn-glycero- 3-phosphoethanolamine: (Plasmanylethanolamine)
- 1-alkenyl-2-acylglycero- phosphoethanolamine: (Plasmenylethanolamine)
- Acylglycerone-phosphate reductase EC 1.1.1.101 (AYR1): (1-alkyl-sn-glycerol-3-phosphate dehydrogenase)
- Acyl-CoA: EC 2.3.1.-: 1-alkyl-sn-glycero-3-phosphate 2-O-acyltransferase
- CDP-ethanolamine: (Ethanolaminephosphotransferase) EC 2.7.8.1 (LPIN2): 1-alkyl-2-acyl-sn-glycerophosphoethanolamine transferase
- (Plasmanylethanolamine desaturase) EC 1.14.99.19: 1-alkyl-2-acyl-sn-glycerophoethanolamine desaturase
Literature for components:
- Shark liver oil: PMID 17069352
- 1-Alkenyl-2-acyl- glycerophosphocholine: PMID 16859663, 15172163, 14626658, 12919045, 11275267, 8037660, 8382961, 1897971, 2364071, 3753461
- 1-alkyl-2-acyl-sn-glycero- 3-phosphoethanolamine: PMID 23394527, 476064, 6712967
- 1-Alkyl-sn-glycerol 3-phosphate: PMID 4369816
- 1-alkyl-2-acyl-sn-glycero-3-phosphocholine (Plasmanylcholine): PMID 1546171, 1932343, 2936199
- 1-alkenyl-2-acylglycero- phosphoethanolamine: PMID 11275267, 9458812, 9144082, 8382961, 1989575, 2498871, 479108, 9590628, 7951064, 8499439
- Acylglycerone-phosphate reductase EC 1.1.1.101 (AYR1): PMID 8993541, 1495422
- CDP-ethanolamine: (Ethanolaminephosphotransferase) EC 2.7.8.1 (LPIN2): PMID 17132865, 14759225, 12216837, 9370323, 8063717, 1128165, 5581578
- (Plasmanylethanolamine desaturase) EC 1.14.99.19: PMID 9144082, 639820
- 1-alkyl-2-acyl-sn-glycerol: PMID 993673
- 1-Alkyl-2-acetyl-sn-glycerol 3-phosphate: PMID 2160964
- Alkylglycerophosphate 2-O-acetyltransferase EC 2.3.1.105: PMID 10905630, 8883840, 8786821, 3037250
- Alkylacetylglycerophosphatase EC 3.1.3.59: PMID 1323036
- 1-Alkyl-2-acetyl-sn-glycerol: PMID 2160964, 2543404, 2833508, 3707974
- Diacylglycerol cholinephosphotransferase (Cholinephosphotransferase 1) EC 2.7.8.2 (CPT1): PMID 9370322, 9370321, 3071807
- 1-alkyl-2-acetyl-sn-glycero-3-phosphocholine (Platelet Activating Factor, PAF): PMID 20167241, 16246718, 12038971, 10729607, 9526094, 9131163, 7743460, 8391253, 1628249, 1819750, 1718687, 1717219
- Ethanolamine- phosphotransferase EC 2.7.8.1 (CEPT1): PMID 17132865, 12216837, 10191259, 8389973, 1333282, 192727, 1128165
- 1-alkyl-sn-glycero-3-phosphocholine (Lyso PAF): PMID 9131118, 7743460
- Phospholipase A2 EC 3.1.1.4 (PLA2G2A): PMID 7031820, 3300655, 2505652, 2096696, 2083674, 8488570, 7537411, 8777586, 8866672, 23022039
- 1-Alkylglycerophosphocholine O-acetyltransferase EC 2.3.1.67 (PLA2G2A): PMID 8391435, 18955040, 17182612, 8765148, 8440692, 2832400
- 1-Alkyl-sn-glycerol: PMID 993673
- Alkylglycerol kinase EC 2.7.1.93: PMID 1323034
- CDP-choline: PMID 23010477, 21703569, 19401146, 18204095, 17171187, 8709678
- triacyl-sn-glycerol (Triacylglycerol; TAG): PMID 677084, 10601694, 10759022, 10882337, 11286640, 12743757
- sn-glycerol-3-phosphate (glycerol-3-P): PMID 8699417, 7492326, 4005284, 6705975, 7215553
- 1,2-diacyl-sn-glycero-3-phosphate (Phosphatidic acid; PA): PMID 22609101, 22136116, 19540930, 19362164
- Glycerol-3-phosphate dehydrogenase (NAD+) EC 1.1.1.8 (GPD1): PMID 23143232, 3440872, 23220394, 2118266, 6354980
- Dihydroxyacetone phosphate: PMID 17318530, 8993541
- 1,2-diacyl-sn-glycerol (1,2-diacylglycerol; 1,2-DAG): PMID 17157506, 16339116, 10396601, 9547571
- Phosphocholine (Choline-P): PMID 21303393, 18204095
- 1,2-diacyl-sn-glycero-3-phosphocholine (PC, Lecithin): PMID 23350810, 23295697, 21979151, 21818839, 20503434, 18295604, 18204095
- 1-acyl-sn-glycero-3-phosphate (Lysophosphatidic acid; LPA): PMID 23611148, 22960381, 22892679, 22809994, 21077828, 18621144, 15361348, 15273989, 11324699, 7768880
- 2-acylglycerol-3-phosphate O-acyltransferase EC 2.3.1.52: PMID 16495223
- Glycerol-3-phosphate 1-O-acyltransferase EC 2.3.1.15, mitochondrial: PMID 22285183, 22215515, 19657568, 19318427, 15878874, 12573444, 9370312, 9299423
- Phosphatidate phosphatase EC 3.1.3.4 (LPIN1): PMID 22910056, 19250975, 18791037, 17079146, 9370315, 8869881
- Phosphatidate cytidylyltransferase EC 2.7.7.41 (CDS2): PMID 1323038, 6113006, 6257301, 205412
- Choline kinase EC 2.7.1.32 (CHKB): PMID 23010477, 20651826, 16719778, 16015482, 9370318, 9370317
- Choline-phosphate cytidylyltransferase EC 2.7.7.15 (CHKB): PMID 23010477, 15536089, 10208837, 9370319
- Diacylglycerol cholinephosphotransferase EC 2.7.8.2 (CHPT1): PMID 18854196, 12216837, 10893425, 9370321, 8274015, 8382767, 1311951, 1323041, 2153142
- Phosphatidylethanolamine N-methyltransferase EC 2.1.1.17 (PEMT): PMID 22877991, 17881348, 17063928, 9765874, 9370326, 9386267
- Alkyldihydroxyacetonephosphate synthase (Alkyl-DHAP synthase) EC 2.5.1.26 (AGPS): PMID 21214572, 11330037, 10692424, 10553003, 10215861, 9553082, 9370314, 1495418, 3707712
- 1-Alkyldihydroxyacetone phosphate (Octanoyl DHAP): PMID 4092051, 6388643, 236033, 5580660
- 1-Acyl dihydroxyacetone phosphate (Acyl-DHAP): PMID 16717392, 5277094
- Dihydroxyacetone phosphate acyltransferase EC 2.3.1.42 (GNPAT): PMID 15893598, 10395968, 10215861, 9370313, 8468530, 1495441, 3818635
- 1,2-diacyl-sn-glycero-3-phospho-(1'-sn-glycerol) (PG): PMID 6145585, 5334818, 10396999, 15134747
- Cardiolipin (DPG, CL): PMID 23775697, 22468920, 22014644, 21704024, 21554199, 20176101, 20153716, 19539604, 19450542, 19422785, 19413994, 19328771, 18425414, 17294083, 16899548, 15821158
- Phosphatidylinositol3,4,5-triphosphate [PIP3(3',4',5')]: PMID 23765576, 22103853, 17917066, 11740936, 10761925
- 1,2-diacyl-sn-glycero-3-phospho-(1'-myo-inositol) (PI): PMID 2988417, 2163656, 2143679, 1362247
- 1,2-diacyl-sn-glycero-3-cytidine-5'-diphosphate (CDP-DAG, CMP-PA): PMID 9370329, 330281
- Phosphatidylinositol-4,5-bisphosphate [PIP2(4',5')]: PMID 22981911, 22374091, 20559679, 20178759, 19324408, 17928411, 17412762, 15922587, 11740936, 10358924
- Phosphatidylinositol-4-phosphate (PIP): PMID 23712958, 22981911, 22750097, 18525025, 6297743
- CDP-diacylglycerol-glycerol-3-phosphate 3-phosphatidyltransferase EC 2.7.8.5 (PGS1): PMID 17558022, 12824553, 11171073, 9468529, 6264966
- Phosphatidylglycerophosphatase EC 3.1.3.27 (PTPMT1): PMID 16838328, 6251897
- Cardiolipin synthase EC 2.7.8.- (CRLS1): PMID 9370335, 9370334
- CDP-diacylglyreol-inositol 3-phosphatidyltransferase EC 2.7.8.11 (CDIPT): PMID 9370331, 9370330, 8382477, 6088233, 6288375
- 1-phosphatidylinositol 4-kinase EC 2.7.1.67 (PI4K2A): PMID 23054682, 22750097, 21282087, 18341203, 12749687, 10427554, 9838049, 9654085
- 1-phosphatidylinositol 4-phosphate 5-kinase EC 2.7.1.68 (PIP5K1A): PMID 20178759, 19889969, 15481814, 9561269
- 1,2-diacyl-sn-glycero-3-phosphoserine (PS): PMID 23775696, 23240538, 22960354, 22319379, 20192774, 18204094, 17940275, 15979148
- Phosphorylethanolamine: PMID 8200054
- 1,2-diacyl-sn-glycero-3-phosphoethanolamine (PE): PMID 2663077, 1329260, 1550861, 7574485, 14604010, 18204094, 20503434
- Cytidine diphosphate ethanolamine (CDP-ethanolamine): PMID 19666474, 17673461, 11044454, 7961445, 2499328
- Diacylglycerol O-acyltransferase EC 2.3.1.20 (MOGAT3): PMID 880944, 6263342, 6268930, 7378426, 7107629, 1495442, 17095752, 18508126
- Ethanolamine-phosphate cytidylyltransferase EC 2.7.7.14 (PCYT2): PMID 17646670, 17012796, 9083101, 1323040
- Ethanolaminephosphotransferase EC 2.7.8.1 (CEPT1): PMID 12216837, 10191259, 9370323, 8405660, 1333282, 2545264, 2833930, 192727
- L-serine-phosphatidylethanolamine phosphatidyltransferase EC 2.7.8.29 (PTDSS1): PMID 22960354, 18204094
- Glycerol-3-phosphate 1-O-acyltransferase EC 2.3.1.15: PMID 22285183, 22215515, 19657568, 19318427, 15878874, 12573444, 9370312, 9299423
References:
- André A et al. (2005) In situ hybridization of dihydroxyacetone phosphate acyltransferase, the regulating enzyme involved in plasmalogen biosynthesis. Brain Res Mol Brain Res. PMID 15893598
- Macfarlane MG (1964) Phosphatidylglycerols and lipoamino acids. Adv Lipid Res. PMID 5334818
- Snyder F et al. (1987) Measurement of key enzyme activities involved in the metabolism of platelet activating factor. Methods Enzymol. PMID 3037250
- Gale SE et al. (2006) A regulatory role for 1-acylglycerol-3-phosphate-O-acyltransferase 2 in adipocyte differentiation. J Biol Chem. PMID 16495223
- Roberti R et al. (1989) An improved procedure for the purification of ethanolaminephosphotransferase. Reconstitution of the purified enzyme with lipids. Biochim Biophys Acta. PMID 2545264
- Thompson RJ (1977) The biosynthesis of cytidine diphosphate diacylglycerol in the mammalian cerebral cortex. Biochem Soc Trans. PMID 330281
- Moolenaar WH et al. (2004) The ins and outs of lysophosphatidic acid signaling. Bioessays. PMID 15273989
- Idahl LA et al. (1995) Glycerol 3-phosphate-induced ATP production in intact mitochondria from pancreatic B-cells. Biochem J. PMID 7492326
- Vance JE et al. (2005) Metabolism and functions of phosphatidylserine. Prog Lipid Res. PMID 15979148
- Frentzen M (2004) Phosphatidylglycerol and sulfoquinovosyldiacylglycerol: anionic membrane lipids and phosphate regulation. Curr Opin Plant Biol. PMID 15134747
- Jambou R et al. (2009) Citicoline (CDP-choline): What role in the treatment of complications of infectious diseases. Int J Biochem Cell Biol. PMID 19401146
- Koynova R et al. (1994) Phases and phase transitions of the hydrated phosphatidylethanolamines. Chem Phys Lipids. PMID 8200054
- Xu FY et al. (1997) Biosynthesis of plasmenylethanolamine (1-O-alk-1'-enyl-2-acyl-sn-glycero-3-phosphoethanolamine) in the guinea pig heart. J Lipid Res. PMID 9144082
- Yang CY et al. (2012) Mitochondria: signaling with phosphatidic acid. Int J Biochem Cell Biol. PMID 22609101
- Aoki J et al. (2008) Two pathways for lysophosphatidic acid production. Biochim Biophys Acta. PMID 18621144
- Nikawa J et al. (1984) Molecular cloning of the gene encoding CDPdiacylglycerol-inositol 3-phosphatidyl transferase in Saccharomyces cerevisiae. Eur J Biochem. PMID 6088233
- Carman GM et al. (2006) Roles of phosphatidate phosphatase enzymes in lipid metabolism. Trends Biochem Sci. PMID 17079146
- Kawasaki K et al. (2003) Purification of phosphatidylglycerophosphate synthase from cultured mammalian cells. Methods Mol Biol. PMID 12824553
- Santiago OM et al. (1993) Organization of the phosphoinositide cycle. Assessment of inositol transferase activity in purified plasma membranes. Biochem J. PMID 8382477
- Arenth PM et al. (2011) CDP-choline as a biological supplement during neurorecovery: a focused review. PM R. PMID 21703569
- Shindou H et al. (2007) A single enzyme catalyzes both platelet-activating factor production and membrane biogenesis of inflammatory cells. Cloning and characterization of acetyl-CoA:LYSO-PAF acetyltransferase. J Biol Chem. PMID 17182612
- McMaster CR et al. (1997) CDP-ethanolamine:1,2-diacylglycerol ethanolaminephosphotransferase. Biochim Biophys Acta. PMID 9370323
- Rabert U et al. (1986) Distribution of alkylglycerone-phosphate synthase in subcellular fractions of rat liver. Biol Chem Hoppe Seyler. PMID 3707712
- Vance DE (1996) Phosphatidylethanolamine N-methyltransferase: unexpected findings from curiosity-driven research. Eur J Med Res. PMID 9386267
- Biermann J et al. (1999) Alkyl-dihydroxyacetone phosphate synthase and dihydroxyacetone phosphate acyltransferase form a protein complex in peroxisomes. Eur J Biochem. PMID 10215861
- Yin H et al. (2012) Free radical oxidation of cardiolipin: chemical mechanisms, detection and implication in apoptosis, mitochondrial dysfunction and human diseases. Free Radic Res. PMID 22468920
- Hammond LE et al. (2005) Mitochondrial glycerol-3-phosphate acyltransferase-1 is essential in liver for the metabolism of excess acyl-CoAs. J Biol Chem. PMID 15878874
- Tijburg LB et al. (1989) Biosynthesis of phosphatidylethanolamine via the CDP-ethanolamine route is an important pathway in isolated rat hepatocytes. Biochem Biophys Res Commun. PMID 2499328
- Taguchi T et al. (2012) [Emerging roles of intracellular phosphatidylserine (PS) in membrane traffic]. Seikagaku. PMID 23240538
- Whatley RE et al. (1992) Relative amounts of 1-O-alkyl- and 1-acyl-2-acetyl-sn-glycero-3-phosphocholine in stimulated endothelial cells. Prostaglandins. PMID 1546171
- Rudkowska I et al. (2005) Diacylglycerol: efficacy and mechanism of action of an anti-obesity agent. Obes Res. PMID 16339116
- Gibellini F et al. (2010) The Kennedy pathway--De novo synthesis of phosphatidylethanolamine and phosphatidylcholine. IUBMB Life. PMID 20503434
- de Vet EC et al. (2000) Alkyl-dihydroxyacetonephosphate synthase. Cell Biochem Biophys. PMID 11330037
- de Vet EC et al. (2000) Alkyl-dihydroxyacetonephosphate synthase. Presence and role of flavin adenine dinucleotide. J Biol Chem. PMID 10692424
- Chang J et al. (1987) Phospholipase A2: function and pharmacological regulation. Biochem Pharmacol. PMID 3300655
- Ellis JM et al. (2012) Mice deficient in glycerol-3-phosphate acyltransferase-1 have a reduced susceptibility to liver cancer. Toxicol Pathol. PMID 22215515
- Cabezas MC et al. (2000) Triglycerides and atherosclerosis: to feast or fast. Neth J Med. PMID 10759022
- Kocsis MG et al. (1996) Phosphatidate phosphatases of mammals, yeast, and higher plants. Lipids. PMID 8869881
- Baker RR (2000) Lipid acetylation reactions and the metabolism of platelet-activating factor. Neurochem Res. PMID 10905630
- Bru R et al. (1993) sn-1,2-diacylglycerol cholinephosphotransferase from pig liver: mixed micellar assay and kinetic analysis of the partially pure enzyme. Arch Biochem Biophys. PMID 8274015
- Snyder F et al. (1996) Biosynthesis of platelet-activating factor and enzyme inhibitors. Adv Exp Med Biol. PMID 9131118
- Liteplo RG et al. (1980) The stimulation of rat liver microsomal CTP: phosphatidate cytidylyltransferase activity by guanosine triphosphate. Biochim Biophys Acta. PMID 6257301
- Kawasaki K et al. (1999) [Biosynthesis and function of phosphatidylglycerol and cardiolipin in animal cells]. Tanpakushitsu Kakusan Koso. PMID 10396999
- Snyder F (1988) Metabolism of platelet activating factor and related ether lipids: enzymatic pathways, subcellular sites, regulation, and membrane processing. Prog Clin Biol Res. PMID 3071807
- Secades JJ et al. (2006) Citicoline: pharmacological and clinical review, 2006 update. Methods Find Exp Clin Pharmacol. PMID 17171187
- Baker RR (1995) Enzymes of platelet activating factor synthesis in brain. Neurochem Res. PMID 8786821
- Arienti G et al. (1981) Glycerophospholipid metabolism in neuronal and glial cell-enriched fractions. Neurochem Res. PMID 7301041
- Sorger D et al. (2003) Triacylglycerol biosynthesis in yeast. Appl Microbiol Biotechnol. PMID 12743757
- Hjelmstad RH et al. (1994) Chimeric enzymes. Structure-function analysis of segments of sn-1,2-diacylglycerol choline- and ethanolaminephosphotransferases. J Biol Chem. PMID 8063717
- Delage E et al. (2013) Signal transduction pathways involving phosphatidylinositol 4-phosphate and phosphatidylinositol 4,5-bisphosphate: convergences and divergences among eukaryotic kingdoms. Prog Lipid Res. PMID 22981911
- Detopoulou P et al. (2009) Platelet activating factor (PAF) and activity of its biosynthetic and catabolic enzymes in blood and leukocytes of male patients with newly diagnosed heart failure. Clin Biochem. PMID 18955040
- Kay JG et al. (2011) Sensing phosphatidylserine in cellular membranes. Sensors (Basel). PMID 22319379
- Montero J et al. (2010) Cholesterol and peroxidized cardiolipin in mitochondrial membrane properties, permeabilization and cell death. Biochim Biophys Acta. PMID 20153716
- Baker RR et al. (1996) Alkylglycerophosphate acetyltransferase and lyso platelet activating factor acetyltransferase, two key enzymes in the synthesis of platelet activating factor, are found in neuronal nuclei isolated from cerebral cortex. Biochim Biophys Acta. PMID 8765148
- Ide H et al. (1988) Ethanolaminephosphotransferase in rat lung: selectivity for endogenous and exogenous diacylglycerol. Biochim Biophys Acta. PMID 2833930
- Willier S et al. (2013) Lysophosphatidic acid (LPA) signalling in cell migration and cancer invasion: A focussed review and analysis of LPA receptor gene expression on the basis of more than 1700 cancer microarrays. Biol Cell. PMID 23611148
- Nakashima A et al. (1997) Cloning of a human cDNA for CTP-phosphoethanolamine cytidylyltransferase by complementation in vivo of a yeast mutant. J Biol Chem. PMID 9083101
- Dobrowsky RT et al. (1987) Peroxisomal dihydroxyacetone phosphate acyltransferase. Effect of acetaldehyde on the intact and solubilized activity. J Biol Chem. PMID 3818635
- Mavis RD et al. (1981) Optimal assay and subcellular location of phosphatidylglycerol synthesis in lung. Biochim Biophys Acta. PMID 6264966
- van den Bosch H et al. (1997) Alkyl-dihydroxyacetonephosphate synthase. Biochim Biophys Acta. PMID 9370314
- Kawasaki K et al. (2001) Purification of phosphatidylglycerophosphate synthase from Chinese hamster ovary cells. Biochem J. PMID 11171073
- Blank ML et al. (1986) Metabolism of platelet activating factor (1-alkyl-2-acetyl-sn-glycero-3-phosphocholine) and 1-alkyl-2-acetyl-sn-glycerol by human endothelial cells. Biochim Biophys Acta. PMID 3707974
- Kent C (1997) CTP:phosphocholine cytidylyltransferase. Biochim Biophys Acta. PMID 9370319
- Chao W et al. (1993) Platelet-activating factor: receptors and signal transduction. Biochem J. PMID 8391253
- Paoletti L et al. (2011) Role of phosphatidylcholine during neuronal differentiation. IUBMB Life. PMID 21818839
- Leventis PA et al. (2010) The distribution and function of phosphatidylserine in cellular membranes. Annu Rev Biophys. PMID 20192774
- Gamper N et al. (2007) Target-specific PIP(2) signalling: how might it work? J Physiol. PMID 17412762
- Webber KO et al. (1992) Dihydroxyacetone phosphate acyltransferase. Methods Enzymol. PMID 1495441
- Lewis RN et al. (2009) The physicochemical properties of cardiolipin bilayers and cardiolipin-containing lipid membranes. Biochim Biophys Acta. PMID 19328771
- Farooqui AA et al. (1995) Plasmalogens, phospholipases A2 and signal transduction. Brain Res Brain Res Rev. PMID 8866672
- Vance DE et al. (1997) Phosphatidylethanolamine N-methyltransferase from liver. Biochim Biophys Acta. PMID 9370326
- Muzia TI et al. (1991) [1-O-alkyl-2-acetyl-sn-glycero-3-phosphocholine: acetylhydrolase is associated primarily with low density lipoproteins in human blood]. Biokhimiia. PMID 1932343
- Downes P et al. (1982) Phosphatidylinositol 4-phosphate and phosphatidylinositol 4,5-bisphosphate: lipids in search of a function. Cell Calcium. PMID 6297743
- Diagne A et al. (1984) Studies on ether phospholipids. II. Comparative composition of various tissues from human, rat and guinea pig. Biochim Biophys Acta. PMID 6712967
- Lee TC et al. (1990) Regulation of the synthesis of platelet-activating factor and its inactive storage precursor (1-alkyl-2-acyl-sn-glycero-3-phosphocholine) from 1-alkyl-2-acetyl-sn-glycerol by rabbit platelets. J Biol Chem. PMID 2160964
- Bleijerveld OB et al. (2007) The CDP-ethanolamine pathway and phosphatidylserine decarboxylation generate different phosphatidylethanolamine molecular species. J Biol Chem. PMID 17673461
- Insall RH et al. (2001) PIP3, PIP2, and cell movement--similar messages, different meanings? Dev Cell. PMID 11740936